Curated chemical-gene interactions, Comparative Toxicogenomics Database
Organism: Homo sapiens

Interactions in context:
- HRH1 protein affects the reaction [Histamine results in increased transport of the compound] (PMID 32061592)
- HRH1 protein affects the reaction [Procaine results in increased transport of the compound] (PMID 32061592)

Compound: fluorescein isothiocyanate bovine serum albumin (MeSH C039217)
